MtlR regulon
Geobacillus kaustophilus HTA426, RegPrecise 3

Biological process: Mannitol utilization
Effector: MtlA, mannitol-specific enzyme IICB PTS component; HPr, phosphocarrier protein
Regulator family: BglG
Regulator locus tag: GK1947
Regulog: MtlR - Bacillales
Regulator type: Transcription factor
Regulation mode: activator
Size: 4 genes in 2 operons
Method: comparative genomics reconstruction; positions are relative to the first gene's start codon

Regulated operons:
- mtlR-mtlF-mtlD. Site: CTGTCAAC-(6)-AATGACGA at -141 (score 7.7). Genes: mtlR (GK1947): Transcriptional activator of mannitol metabolism, BglG family; mtlF (GK1946): PTS system, mannitol-specific IIA component (EC 2.7.1.69); mtlD (GK1945): Mannitol-1-phosphate 5-dehydrogenase (EC 1.1.1.17).
- mtlA. Site: CTGTCAAC-(6)-CTTGACAA at -106 (score 7.9). Genes: mtlA (GK1948): PTS system, mannitol-specific IIC component (EC 2.7.1.69) / PTS system, mannitol-specific IIB component (EC 2.7.1.69).
